Reaction: episterol,ferrocytochrome b5:oxygen oxidoreductase 5,6-dehydrogenating
KEGG reaction R07491

## Equation
Episterol + 2 Ferrocytochrome b5 + Oxygen + 2 H+ <=> 5-Dehydroepisterol + 2 Ferricytochrome b5 + 2 H2O

## Compounds
- H2O (C00001, H2O)
- Oxygen (C00007, O2)
- H+ (C00080, H)
- Ferricytochrome b5 (C00996)
- Ferrocytochrome b5 (C00999)
- Episterol (C15777, C28H46O)
- 5-Dehydroepisterol (C15780, C28H44O)

## Substrate-product pairs
- Episterol / 5-Dehydroepisterol (RC00904)

## Pathways
- Steroid biosynthesis (map00100)
- Metabolic pathways (map01100)
- Biosynthesis of secondary metabolites (map01110)

## Modules
- Ergocalciferol biosynthesis, FPP => ergosterol/ergocalciferol (M00102)
- Phytosterol biosynthesis, squalene 2,3-epoxide => campesterol/sitosterol (M00917)

## Enzymes
- 1.14.21.7 Transferred to (EC 1.14.19.20)

## Orthologs
- Delta7-sterol 5-desaturase (SC5DL, ERG3, K00227): human SC5D; budding yeast ERG3; Arabidopsis STE1, AT3G02590

## Cross-references
- RHEA: 46563
